Protein: Aatf (apoptosis antagonizing transcription factor)
Organism: Mus musculus
Source: PhosphoSitePlus regulatory sites
Protein type: Nucleolus; RNA-binding; Transcription factor
UniProt: Q9JKX4

Modified sites with a known effect (1):
- S316 phosphorylation: LEMEDYPsFMAKRFA | domain AATF-Che1 | function: acetylation | process: chromatin organization, altered; cell growth, induced; transcription, induced | protein binding: H3 (induced) | note: induces histone acetylation | PMID 34266450
